microRNA: hsa-miR-484
Species: Homo sapiens
Database: DIANA-TarBase

Experimentally supported targets (218):
ZBED5, MAPKAPK2, DDX39A, EZH2, ZZEF1, AHNAK, TIMP2, PSMG1, HMGCS1, XPO7, MGRN1, DKC1, SERPINB9, AEBP2, CDK17, JPT1, ZBTB38, REXO1, ZFYVE21, PNPLA8, DCN, CHCHD2, EDEM1, ACO2, SEC16A,
PKM, GOT1, TCHP, EFTUD2, ASB1, PRKCA, RPL23A, SEPTIN2, ZSCAN25, MDH2, ASCC3, FLNB, PRPS1, CHD1, WAC, POLR2A, OCRL, TMF1, MICAL2, HERC2, GAPDH, IGIP, LGALS8, LONRF2, SAT1,
STAT2, PRPF40A, MT-ND6, EIF1AY, C1orf52, MRPS24, BRD4, HYOU1, MSH6, SYNJ2BP, FST, GSTO1, UQCRQ, COLGALT1, PCNX1, MLH3, ATAD2, CD109, LMNA, MT-CO3, PRRC2B, RNF10, FAU, PRP4K, CCT6A,
GPCPD1, CBL, PLEC, ARFGEF1, CRTAP, MICOS10, NPEPPS, DCBLD2, XRCC6, MYO5A, GCNT1, CLIC1, WDR81, HSP90AA1, HSPA9, NPC2, KMT2C, CANX, MINK1, ATP1A1, LOXL2, KPNB1, DHX38, KLF6, NLE1,
CLTA, TMEM184B, DPP9, MYDGF, ZMYND8, GLTP, SHCBP1, TSPAN3, BSG, MAN2A2, MATCAP2, PDE12, URGCP, CNOT7, SCAP, SLC1A5, RBMS2, RTN3, PTRH2, CBR1, RPS9, NIBAN2, MAGED1, ZNF322, CMPK1,
CDC25B, TAF11, UBE2Q1, CHD4, TKT, FAF2, PRPF8, MGAT4B, AP3D1, SETD7, RTN4, SDHAF2, DSTN, CREB3L2, HSP90B1, AXL, IFNGR2, SNRNP200, YWHAZ, LYSMD2, AMMECR1, USP24, POGZ, EIF4A1, EVC,
NUP188, TNFAIP3, H4C5, GUCD1, POLR3H, HSP90AB1, PHF23, SLC38A1, TRPS1, HNRNPA3, YAP1, PLOD1, NUFIP2, RPSA, DDX6, MSL2, HIC2, RIMOC1, TIMP1, SERTAD3, ZNF652, RANGAP1, MDM2, AK3, RPL5,
VEZT, EIF4G2, TGFBR3, PAFAH1B2, MCM5, NXF1, RPS3, LIN28B, FOSL1, TOP1, NOLC1, BAG6, CAV1, RBM42, GIT1, DHX40, TSPO, PA2G4, RPLP0, SURF2, DLG5, RPLP2, AP1B1, TNIP1, ILF2,
ETS1, GTPBP2, RNH1, ZNF644, HNRNPM, PCDH7, STIP1, PGD, DOCK1, TCF19, GRIPAP1, SAV1, USP48, UTP14C, JMJD6, RPLP1, ANAPC7, TBX1
